Automatic matches of the figure's words to Homo sapiens gene names (unchecked): TPMT, HPRT1, ITPA

Caption: The metabolic pathway of thiopurines
Paper: Advances in the Diagnosis and Management of Inflammatory Bowel Disease: Challenges and Uncertainties. Mahmoud Mosli, et al. Saudi J Gastroenterol. 2014 Mar-Apr;20(2):81-101. PMC3987157, F6
Pathway figure: The metabolic pathway of thiopurines
